Isoorientin
KEGG compound C01821
Also called: Homoorientin; Luteolin-6-C-glucoside

Properties:
- Formula: C21H20O11
- Exact mass: 448.1006
- Mol weight: 448.38

Reactions:
- S-Adenosyl-L-methionine + Isoorientin <=> S-Adenosyl-L-homocysteine + Isoscoparine (R03731, EC 2.1.1.78)

Classification:
- Lipids > PK  Polyketides > PK12 Flavonoids > PK1211 Flavones and Flavonols
- Phytochemical compounds > Flavonoids > Flavonoids > Flavones
- Glycosides > C-glycosides
- Dietary phytochemicals [br08012.html] > Flavonoids

Cross-references:
- CAS: 4261-42-1
- PubChem: 4945
- ChEBI: 17965
- LIPIDMAPS: LMPK12110469
- KNApSAcK: C00001055
- PDB-CCD: H9R[PDBj]
- NIKKAJI: J14.555F
